EC 1.3.3.3: coproporphyrinogen oxidase (BRENDA) (part 5 of 7)

Variants:
- 18-somite stage cloche homozygous mutant embryos, development of hematopoietic and endothelial lineages is severely impaired, cpo is downregulated; Danio rerio [Qian 2005]
- a duplication of a T in position 561 of the coding sequence, i.e.561dupT in exon 2 results in a frameshift that gives rise to a stop codon 45 residues downstream Glycine at position 188, i.e. p.Gly188TrpfsX45. Mutation identified in a patient with hereditary coproporphyria; Homo sapiens [Aurizi 2009]
- construction of a hemF and hemH deletion plasmids by transforming the linearized disruption vectors pDELTAhemF and pDELTAhemH into strain AB4.1, strain N402 genomic DNA is used as a template. Deletion of hemF (CPO) or hemH (FC) is conditionally lethal, and despite supplementation of hemin, DELTAhemF and DELTAhemH strains are still extremely impaired in growth. Co-overexpression of hemH, hemF, and the aminolevulinic acid synthase encoding hemA, increases the cellular accumulation of porphyrin intermediates suggesting regulatory mechanisms operating in the final steps of the fungal heme biosynthesis pathway. Gene hemF deletion strain displays a specific pigmented phenotype due to coproporphyrinogen III accumulation. Phenotypes, overview; Aspergillus niger [Franken 2013]
- construction of enzyme-deficient DELTA sll1185 mutant, which fails to grow under aerobic conditions, with accumulation of coproporphyrin III. This growth defect is restored by cultivation under micro-oxic conditions; Synechocystis sp. [Goto 2010]
- enzyme engineering of mutant homodimer and heterodimer of coproporphyinogen oxidase. The His-tagged mutant enzyme forms a heterodimer in association with the HA-tagged wild-type enzyme, The monomeric form of mutated CPOX does not show any activity and homodimeric enzymes derived from hereditary coproporphyria (HCP) mutant show low activity (about 20% of the control). The chimeric heterodimers with wild-type and mutated subunits from HCP patients show low protoporphyrinogen producing activity. Some mutations of amino acids 401-404 are associated with marked accumulation of reaction intermediate harderoporphyrinogen, with a decrease in the production of protoporphyrinogen, whereas K404E derived from patients with harderoporphyria produces less harderoporphyrinogen. Functional analysis of heterodimer of mutant/wild-type complex, heterophilic forms of His-R388W/HA-wild-type, His-R391W/HA-wild-type, His-D400A/HA-wild-type, His-R401W/HA-wild-type, His-G402D/HA-wild-type and His-K404E/HA-wild-type, overview; Homo sapiens [Kim 2013]
- identification of diverse deleterious enzyme mutations in hereditary coproporphyria, structural effects of mutations, overview; Saccharomyces cerevisiae [Phillips 2004]
- knockdown of zebrafish CPO using anti-sense morpholinos leads to a significant suppression of hemoglobin production without apparent reduction of blood cells, injection of human CPO RNA, but not a mutant CPO RNA similar to a mutant responsible for a hereditary coproporphyria, restores hemoglobin production in the CPO-MO-injected embryos, expression of CPO in the ICM is severely suppressed in both vlad tepes/gata1 mutants and in biklf-MO-injected embryos; Danio rerio [Hanaoka 2006]
- loss of inducibility due to the promoter mutations occur reproducibly with all C/EBP isoforms, arguing that CPO promoter activity depends upon C/EBP site location, and not simply upon inherent binding affinity, hypothetical modeling, overview; Homo sapiens, Mus musculus [Anand 2017]
- mutation of the nucleotide binding motif GGGXXTP does not affect the enzyme activity; Escherichia coli [Breckau 2003]
- seedlings homozygous for a null mutation in the cpx1 gene completely lack chlorophyll and develop necrotic lesions in the light; Zea mays [Williams 2006]
- spontaneous lesion formation mutant lin2-2; Arabidopsis thaliana [Guo 2013]
- A174T (the mutation is associated with hepatic porphyrias); Homo sapiens [Loskove 2019]
- A203T (natural mutation due to single nucleotide substitution 607G>A, identified in a patient with hereditary coproporphyria); Homo sapiens [Aurizi 2009]
- C167S (site-directed mutagenesis, activity and kinetics similar to the wild-type); Escherichia coli [Breckau 2003]
- C357T (the mutation is associated with hepatic porphyrias); Homo sapiens [Loskove 2019]
- C991T/C1339T (identification of 2 coexisting mutations, C991T and C1339T, on a single allele in the enzyme' gene in Swedish patients with hereditary coproporphyria, biochemical analysis of the patients carrying the mutations, overview); Homo sapiens [Wiman 2002]
- D233G/DELTA403-406 (the mutations are associated with harderoporphyria); Homo sapiens [Moghe 2019]
- D274A (site-directed mutagensis, inactive mutant); Saccharomyces cerevisiae [Silva 2011]
- D400A (impaired catalytic ability, with 0.047% of wild-type total product efficiency); Homo sapiens [Stephenson 2007a]
- D400A (mutation severely impaires the catalytic activity, mutant performs, on average, less than a single turnover); Homo sapiens [Stephenson 2007b]
- D400A (site-directed mutagenesis, the inactive mutant D400A remains in a monomeric form); Homo sapiens [Kim 2013]
- D400A (the mutant produces no divinyl product, the Km value for coproporphyrinogen-III does not change significantly compared to the wild-type enzyme); Homo sapiens [Stephenson 2007a]
- D400A (the mutation impairs the catalytic ability of CPO relative to the wild type enzyme, not able to form divinyl products, but the Km value for coproporphyrinogen-III does not change significantly compared to the wild-type enzyme); Homo sapiens [Stephenson 2007a]
- D400R (less than 1% of residual activity compared with wild-type CPO, shows accumulation of coproporphyrinogen); Homo sapiens [Schmitt 2005]
- delL311/delY312 (the mutation is associated with hepatic porphyrias); Homo sapiens [Loskove 2019]
- F395G (4% of residual activity compared with wild-type CPO, shows accumulation of coproporphyrinogen); Homo sapiens [Schmitt 2005]
- F405G (1% of residual activity compared with wild-type CPO, shows accumulation of coproporphyrinogen); Homo sapiens [Schmitt 2005]
- G127V (site-directed mutagenesis, activity and kinetics similar to the wild-type); Escherichia coli [Breckau 2003]
- G188W (a naturally occuring frameshift mutation p.Gly188TrpfsX45 in hereditary coproporphyria patient from Italian population, phenotype, overview); Homo sapiens [Aurizi 2009]
- G242C (a naturally occuring missense mutation in hereditary coproporphyria patient from Italian population, phenotype, overview); Homo sapiens [Aurizi 2009]
- G242C (natural mutation due to single nucleotide substitution 724G>T, identified in a patient with hereditary coproporphyria); Homo sapiens [Aurizi 2009]
- G279R (novel nucleotide transition found, is unstable, and produces ca. 2-5% of activity compared with the wild-type CPO); Homo sapiens [Akagi 2006]
- G402A (less than 1% of residual activity compared with wild-type CPO, shows accumulation of coproporphyrinogen); Homo sapiens [Schmitt 2005]
- G402D (site-directed mutagenesis, the mutant enzyme forms dimers); Homo sapiens [Kim 2013]
- G65S (the mutation is associated with hepatic porphyrias); Homo sapiens [Loskove 2019]
- Gln221GlufsX10 (the mutation is associated with hepatic porphyrias); Homo sapiens [Loskove 2019]
- H106L (site-directed mutagenesis, inactive mutant); Escherichia coli [Breckau 2003]
- H131A (site-directed mutagensis, inactive mutant); Saccharomyces cerevisiae [Silva 2011]
- H145L (site-directed mutagenesis, inactive mutant); Escherichia coli [Breckau 2003]
- H148A (retains 39% of wild type enzyme activity for the overall conversion of coproporphyrinogen-III to protoporphyrinogen-IX); Homo sapiens [Gitter 2006]
- H158A (complete loss of activity, decreased stability, no copper content); Mus musculus [Yoshinaga 1997, Kohno 1996]
- H158A (the mutant exhibits approximately 50fold lower activity than wild type recombinant CPO for the conversion of coproporphyrinogen-III to protoporphyrinogen-IX); Homo sapiens [Gitter 2006]
- H175L (site-directed mutagenesis, inactive mutant); Escherichia coli [Breckau 2003]
- H197A (the mutant exhibits approximately 50fold lower activity for the overall conversion of coproporphyrinogen-III to protoporphyrinogen-IX than wild type recombinant CPO, but the second oxidative decarboxylation step is not impaired, with mutant enzyme H197A retaining 100% of the wild type activity using harderoporphyrinogen as substrate); Homo sapiens [Gitter 2006]
- H227A (catalyzes the conversion of coproporphyrinogen-III to protoporphyrinogen-IX at a rate almost 2fold that of the wild type enzyme); Homo sapiens [Gitter 2006]
- H327RE (the mutation is associated with harderoporphyria); Homo sapiens [Moghe 2019]
- H96L (site-directed mutagenesis, inactive mutant); Escherichia coli [Breckau 2003]
- HemF- mutant strain, unable to grow under aerobic condition; Cereibacter sphaeroides [Zeilstra-Ryalls 2006]
- K404E (66% of residual activity compared with wild-type CPO, causes substantial accumulation of harderoporphyrinogen); Homo sapiens [Schmitt 2005]
- K404E (a naturally occuring mutant derived from patients with harderoporphyria, the mutant produces less harderoporphyrinogen. The K404E mutation leads to diminishment of the second step of the decarboxylation reaction during the conversion of coproporphyrinogen to protoporphyrinogen. The mutant enzyme forms dimers); Homo sapiens [Kim 2013]
- K404E (the mutation is associated with harderoporphyria); Homo sapiens [Moghe 2019]
- K404H (site-directed mutagenesis, the mutant produces a high level of harderoporphyrinogen with low production of protoporphyrinogen similar to mutant K404E); Homo sapiens [Kim 2013]
- K404N (61% of residual activity compared with wild-type CPO, shows accumulation of coproporphyrinogen); Homo sapiens [Schmitt 2005]
- K404Q (site-directed mutagenesis, the mutant shows unaltered activity compared to the wild-type enzyme); Homo sapiens [Kim 2013]
- L288W (the mutation is associated with hereditary coproporphyria with posterior reversible encephalopathy); Homo sapiens [Lambie 2018]
- L35H (the mutation is associated with hepatic porphyrias); Homo sapiens [Loskove 2019]
- L398P (a naturally occuring missense mutation in hereditary coproporphyria patient from Italian population, phenotype, overview); Homo sapiens [Aurizi 2009]
- L398P (natural mutation due to single nucleotide substitution 1193T>C, identified in a patient with hereditary coproporphyria); Homo sapiens [Aurizi 2009]
- N272H (natural polymorphism, twofold decrease in affinity for coproporphyrinogen-III. Specific activity in liver samples is 40-50% lower than in wild-type); Homo sapiens [Li 2009]
- P133A (site-directed mutagenesis, activity and kinetics similar to the wild-type); Escherichia coli [Breckau 2003]
- R135A (site-directed mutagensis, inactive mutant); Saccharomyces cerevisiae [Silva 2011]
- R231W (lowers Vmax-value, 4 fold lower catalytic efficiency); Homo sapiens [Martasek 1997]
- R262A (impaired catalytic ability, with 0.00036% of wild-type total product efficiency); Homo sapiens [Stephenson 2007a]
- R262A (mutation results in decreased kcat values and increased Km values. No product formation is detected with sunstrate mesoporphyrogen-VI); Homo sapiens [Stephenson 2007b]
- R262A (poor catalyst for the production of a divinyl product with a catalytic efficiency less than 0.01% compared to wild-type, including a 15fold higher Km for coproporphyrinogen-III); Homo sapiens [Stephenson 2007a]
- R262A (the mutant CPO is a poor catalyst for the production of a divinyl product, with a catalytic efficiency less than 0.01% compared to the wild type enzyme including a 15fold higher Km for coproporphyrinogen-III); Homo sapiens [Stephenson 2007a]
- R262G (the mutation is associated with hepatic porphyrias); Homo sapiens [Loskove 2019]
- R275A (site-directed mutagensis, inactive mutant); Saccharomyces cerevisiae [Silva 2011]
- R332W (the mutation is associated with hepatic porphyrias); Homo sapiens [Loskove 2019]
- R388W (site-directed mutagenesis, the mutant enzyme forms dimers); Homo sapiens [Kim 2013]
- R391W (site-directed mutagenesis, the mutant enzyme forms dimers); Homo sapiens [Kim 2013]
- R401A (impaired catalytic ability, with 44% of wild-type total product efficiency); Homo sapiens [Stephenson 2007a]
- R401A (mutation results in decreased kcat values and increased Km values. The mutant is able to convert mesoporphyrogen-VI to monovinyl product, although over 10fold less efficiently than wild-type); Homo sapiens [Stephenson 2007b]
- R401A (the efficiency of divinyl product formation for mutant enzyme R401A is about 3% compared to wild type CPO, with a 3fold increase in the Km value for coproporphyrinogen-III); Homo sapiens [Stephenson 2007a]
- R401A (the efficiency of divinyl product formation is about 3% compared to the wild type enzyme); Homo sapiens [Stephenson 2007a]
- R401D (45% of residual activity compared with wild-type CPO, shows accumulation of coproporphyrinogen); Homo sapiens [Schmitt 2005]
- R401K (63% of residual activity compared with wild-type CPO, shows accumulation of coproporphyrinogen); Homo sapiens [Schmitt 2005]
- R401W (75% of residual activity compared with wild-type CPO, causes substantial accumulation of harderoporphyrinogen); Homo sapiens [Schmitt 2005]
- R401W (site-directed mutagenesis, the mutant enzyme forms dimers); Homo sapiens [Kim 2013]
- S245F (a naturally occuring missense mutation in hereditary coproporphyria patient from Italian population, phenotype, overview); Homo sapiens [Aurizi 2009]
- S245F (natural mutation due to single nucleotide substitution 734C>T, identified in a patient with hereditary coproporphyria); Homo sapiens [Aurizi 2009]
- T132A (site-directed mutagenesis, activity and kinetics similar to the wild-type); Escherichia coli [Breckau 2003]
- T403N (31% of residual activity compared with wild-type CPO, shows accumulation of coproporphyrinogen); Homo sapiens [Schmitt 2005]
- V16G (the mutation is associated with hepatic porphyrias); Homo sapiens [Loskove 2019]
- V209D (the mutation is associated with hepatic porphyrias); Homo sapiens [Loskove 2019]
- W123L (site-directed mutagenesis, activity and kinetics similar to the wild-type); Escherichia coli [Breckau 2003]
- W124R (site-directed mutagenesis, activity and kinetics similar to the wild-type); Escherichia coli [Breckau 2003]
- W166L (site-directed mutagenesis, activity and kinetics similar to the wild-type); Escherichia coli [Breckau 2003]
- W274L (site-directed mutagenesis, inactive mutant); Escherichia coli [Breckau 2003]
- W298L (site-directed mutagenesis, activity and kinetics similar to the wild-type); Escherichia coli [Breckau 2003]
- W36L (site-directed mutagenesis, activity and kinetics similar to the wild-type); Escherichia coli [Breckau 2003]
- W73C (the mutation is associated with hepatic porphyrias); Homo sapiens [Loskove 2019]
- Y135F (site-directed mutagenesis, activity similar to the wild-type); Escherichia coli [Breckau 2003]
- Y160F (site-directed mutagenesis, activity and kinetics similar to the wild-type); Escherichia coli [Breckau 2003]
- Y170F (site-directed mutagenesis, activity and kinetics similar to the wild-type); Escherichia coli [Breckau 2003]
- Y213F (site-directed mutagenesis, activity and kinetics similar to the wild-type); Escherichia coli [Breckau 2003]
- Y240F (site-directed mutagenesis, activity and kinetics similar to the wild-type); Escherichia coli [Breckau 2003]
- Y276F (site-directed mutagenesis, activity and kinetics similar to the wild-type); Escherichia coli [Breckau 2003]
- Y399L (81% of residual activity compared with wild-type CPO, shows accumulation of coproporphyrinogen); Homo sapiens [Schmitt 2005]

Subunits:
- 37700, SDS-PAGE; Homo sapiens [Cooper 2005b]
- central flat seven-stranded antiparallel sheet flanked by alpha-helices; Saccharomyces cerevisiae [Phillips 2004]
- enzyme consists of 26% alpha-helices and 31% beta-sheets; Escherichia coli [Macieira 2003]
- sequence comparisons, overview; Plasmodium falciparum [Nagaraj 2010]
- x * 35000, SDS-PAGE; Chlamydomonas reinhardtii [Hill 1995]
- x * 37000, SDS-PAGE; Mus musculus, Bos taurus, Vigna radiata var. radiata, Lotus japonicus [Yoshinaga 1997, Kohno 1993, Kohno 1996, Santana 2002]
- x * 37673, calculated from gene sequence; Saccharomyces cerevisiae [Zagorec 1988]
- x * 40300, calculated from amino acid sequence; Synechocystis sp. [Goto 2010]
- x * 52800, SDS-PAGE, oxygen-independent enzyme; Escherichia coli [Troup 1995]
- dimer; Saccharomyces cerevisiae [Silva 2011]
- dimer (2 * 30000, recombinant enzyme, SDS-PAGE); Saccharomyces cerevisiae [Phillips 2004]
- dimer (2 * 35000, SDS-PAGE); Mus musculus, Saccharomyces cerevisiae [Bogard 1989, Camadro 1986]
- dimer (2 * 35000, recombinant enzyme, SDS-PAGE, 2 * 35390, recombinant enzyme, mass spectrometry, 2 * 35718, recombinant selenomethionine-labeled enzyme, mass spectrometry); Escherichia coli [Macieira 2003]
- dimer (2 * 37000, recombinant and native wild-type enzyme, SDS-PAGE); Glycine max [Santana 2002]
- dimer (2 * 38000, SDS-PAGE); Rattus sp., Homo sapiens [Sorianello 2000, Martasek 1997]
- dimer 2 * 37500, SDS-PAGE and cross-linking studies; Homo sapiens [Stephenson 2005]
- homodimer; Homo sapiens [Moghe 2019]
- homodimer (2 * 35000, SDS-PAGE); Saccharomyces cerevisiae [Labbe 1997]
- homodimer (2 * 37000, about, recombinant wild-type enzyme, SDS-PAGE); Homo sapiens [Kim 2013]
- homodimer 2 * 65000SDS-PAGE, presence of crosslinker; Homo sapiens [Stephenson 2005]
- monomer (1 * 37000, SDS-PAGE); Homo sapiens [Cooper 2005a]
- monomer (1 * 58000, recombinant enzyme, SDS-PAGE); Plasmodium falciparum [Nagaraj 2010]
- monomer (1 * 71600, SDS-PAGE); Bos taurus [Yoshinaga 1980a]
- monomer 1 * 37500, SDS-PAGE, absence of crosslinker; Homo sapiens [Stephenson 2005]
- tetramer 4 * 107000, SDS-PAGE, presence of crosslinker; Homo sapiens [Stephenson 2005]
- trimer 3 * 86000, SDS-PAGE, presence of crosslinker; Homo sapiens [Stephenson 2005]

Molecular weight:
- 107000 4 * 107000, SDS-PAGE, presence of crosslinker; Homo sapiens [Stephenson 2005]
- 30000 Da (2 * 30000, recombinant enzyme, SDS-PAGE); Saccharomyces cerevisiae [Phillips 2004]
- 35000 Da (2 * 35000, SDS-PAGE); Mus musculus, Saccharomyces cerevisiae [Bogard 1989, Camadro 1986, Labbe 1997]
- 35000 Da (2 * 35000, recombinant enzyme, SDS-PAGE, 2 * 35390, recombinant enzyme, mass spectrometry, 2 * 35718, recombinant selenomethionine-labeled enzyme, mass spectrometry); Escherichia coli [Macieira 2003]
- 35000 Da (x * 35000, SDS-PAGE); Chlamydomonas reinhardtii [Hill 1995]
- 35390 Da (2 * 35000, recombinant enzyme, SDS-PAGE, 2 * 35390, recombinant enzyme, mass spectrometry, 2 * 35718, recombinant selenomethionine-labeled enzyme, mass spectrometry); Escherichia coli [Macieira 2003]
- 35718 Da (2 * 35000, recombinant enzyme, SDS-PAGE, 2 * 35390, recombinant enzyme, mass spectrometry, 2 * 35718, recombinant selenomethionine-labeled enzyme, mass spectrometry); Escherichia coli [Macieira 2003]
- 37000 Da (1 * 37000, SDS-PAGE); Homo sapiens [Cooper 2005a]
- 37000 Da (2 * 37000, recombinant and native wild-type enzyme, SDS-PAGE); Glycine max [Santana 2002]
- 37000 Da (x * 37000, SDS-PAGE); Mus musculus, Bos taurus, Vigna radiata var. radiata, Lotus japonicus [Yoshinaga 1997, Kohno 1993, Kohno 1996, Santana 2002]
- 37500 1 * 37500, SDS-PAGE, absence of crosslinker; Homo sapiens [Stephenson 2005]
- 37500 2 * 37500, SDS-PAGE and cross-linking studies; Homo sapiens [Stephenson 2005]
- 37673 Da (x * 37673, calculated from gene sequence); Saccharomyces cerevisiae [Zagorec 1988]
- 37700 Da (37700, SDS-PAGE); Homo sapiens [Cooper 2005b]
- 38000 Da (2 * 38000, SDS-PAGE); Rattus sp., Homo sapiens [Sorianello 2000, Martasek 1997]
- 38000 Da (Western blot analysis); Homo sapiens [Sinha 2006]
- 40300 Da (x * 40300, calculated from amino acid sequence); Synechocystis sp. [Goto 2010]
- 44000 Da (gel filtration); Cereibacter sphaeroides [Tait 1972]
- 50000 Da (recombinant enzyme, gel filtration); Escherichia coli [Macieira 2003]
- 52800 Da (x * 52800, SDS-PAGE, oxygen-independent enzyme); Escherichia coli [Troup 1995]
- 58000 Da (1 * 58000, recombinant enzyme, SDS-PAGE); Plasmodium falciparum [Nagaraj 2010]
- 61000 Da (recombiinant enzyme, gel filtration); Plasmodium falciparum [Nagaraj 2010]
- 61000 Da (recombinant enzyme, gel filtration); Plasmodium falciparum [Nagaraj 2010]
- 70000 Da (gel filtration); Mus musculus, Saccharomyces cerevisiae [Bogard 1989, Camadro 1986, Labbe 1997]
- 70000 Da (recombinant enzyme, native PAGE); Escherichia coli [Macieira 2003]
- 71600 Da (1 * 71600, SDS-PAGE); Bos taurus [Yoshinaga 1980a]
- 74000 Da (gel filtration); Bos taurus [Kohno 1993, Yoshinaga 1980a]
- 74000 Da (recombinant wild-type enzyme); Homo sapiens [Kim 2013]
- 75000 Da (gel filtration); Saccharomyces cerevisiae [Poulson 1974]
- 76000 Da (gel filtration); Homo sapiens [Martasek 1997]
- 77000 Da (minimum catalytic activity, also aggregation to 154000 kDa catalytic activity, gel filtration); Rattus sp. [Sorianello 2000]
- 80000 Da (gel filtration); Rattus sp. [Battle 1965]
- 86000 3 * 86000, SDS-PAGE, presence of crosslinker; Homo sapiens [Stephenson 2005]

pH optimum:
- 6 (assay at); Synechocystis sp. [Goto 2010]
- 6 (recombinant O2-dependent enzyme form); Escherichia coli [Breckau 2003]
- 6.4; Chromatium sp. [Mori 1972]
- 6.6-6.8 (mutant R231W does not affect optimum); Homo sapiens [Martasek 1997]
- 7; Escherichia coli [Macieira 2003]
- 7 (aerobic reaction); Cereibacter sphaeroides [Tait 1976]
- 7-7.5; Saccharomyces cerevisiae [Miyake 1968]
- 7.2; Rattus sp. [Li 1986]
- 7.3 (aerobic activity); Cereibacter sphaeroides [Tait 1972]
- 7.4; Bos taurus, Rattus sp. [Yoshinaga 1980a, Kardish 1980, Battle 1965]
- 7.4 (assay at); Homo sapiens [Kim 2013]
- 7.5; Plasmodium falciparum [Nagaraj 2010]
- 7.6; Saccharomyces cerevisiae [Camadro 1986, Labbe 1997]
- 7.6 (recombinant enzyme); Plasmodium falciparum [Nagaraj 2010]
- 7.6-7.7 (same value for anaerobic and aerobic oxidation); Saccharomyces cerevisiae [Poulson 1974]
- 8 (assay at); Arabidopsis thaliana [Santana 2002]
- 8.5 (anaerobic reaction); Cereibacter sphaeroides [Tait 1976, Tait 1972]

References:
[Sorianello 2000] Sorianello, E.M.; Mazzetti, M.B. Function and structure of rat hepatic coproporphyrinogen oxidase (2000), Comp. Biochem. Physiol. B, 127, 155-164.
[Martasek 1997] Martasek, P.; Camadro, J.M.; Raman, R.S.; Lecomte, M.C.; Le Caer, J.P.; Demeler, B.; Grandchamp, B.; Labbe, P. Human coproporphyrinogen oxidase. Biochemical characterization of recombinant normal and R231W mutated enzymes expressed in E. coli as soluble, catalytically active homodimers (1997), Cell. Mol. Biol., 43, 47-58.
[Yoshinaga 1997] Yoshinaga, T. Purification and properties of coproporphyrinogen III oxidase from bovine liver (1997), Methods Enzymol., 281, 355-367.
[Kohno 1993] Kohno, H.; Furukawa, T.; Yoshinaga, T.; Tokunaga, R.; Taketani, S. Coproporhyrinogen oxidase. Purification, molecular cloning, and induction of mRNA during erythroid differentiation (1993), J. Biol. Chem., 268, 21359-21363.
[Kohno 1996] Kohno, H.; Furukawa, T.; Tokunaga, R.; Taketani, S.; Yoshinaga, T. Mouse coprophorphyrinogen oxidase is a copper-containing enzyme: expression in E. coli and site-directed mutagenesis (1996), Biochim. Biophys. Acta, 1292, 156-162.
[Hill 1995] Hill, K.L.; Merchant, S. Coordinate expression of coproporphyrinogen oxidase and cytochrome c6 in the green alga Chlamydomonas reinhardtii in response to changes in copper availability (1995), EMBO J., 14, 857-865.
[Troup 1995] Troup, B.; Hungerer, C.; Jahn, D. Cloning and characterization of the Escherichia coli hemN gene encoding the oxygen-independent coproporphyrinogen III oxidase (1995), J. Bacteriol., 177, 3326-3331.
[Bogard 1989] Bogard, M.; Camadro, J.M.; Labbe, P. Purification and properties of mouse liver coproporphyrinogen oxidase (1989), Eur. J. Biochem., 181, 417-421.
[Zagorec 1988] Zagorec, M.; Buhler, J.M.; Treich, I.; Keng, T.; Guarente, L.; Labbe-Bois, R. Isolation, sequence, and regulation by oxygen of the yeast hem13 gene coding for coproporphyrinogen oxidase (1988), J. Biol. Chem., 263, 9718-9724.
[Li 1986] Li, F.; Lim, C.K.; Peters, T.J. A high-performance-liquid-chromatographic method for the assay of coproporphyrinogen oxidase activity in rat liver (1986), Biochem. J., 239, 481-484.
[Camadro 1986] Camadro, J.M.; Chambon, H.; Jolles, J.; Labbe, P. Purification and properties of coproporphyrinogen oxidase from yeast Saccharomyces cerevisiae (1986), Eur. J. Biochem., 156, 579-587.
[Yoshinaga 1980a] Yoshinaga, T.; Sano, S. Coproporphyrinogen oxidase. I. Purification, properties, and activation by phospholipids (1980), J. Biol. Chem., 255, 4722-4726.
[Kardish 1980] Kardish, R.M.; Woods, J.S. Measurement of heme biosynthetic enzymes in mammalian tissues. II. Coproporphyrinogen oxidase (1980), J. Appl. Biochem., 2, 168-174.
[Poulson 1974] Poulson, R.; Polglase, W.J. Aerobic and anaerobic coproporphyrinogenase activities in extracts from Saccharomyces cerevisiae. Purification and characterization (1974), J. Biol. Chem., 249, 6367-6371.
[Tait 1976] Tait, G.H. Coproporphyrinogenase activities in extracts of Rhodopseudomonas spheroids (1976), Biochem. J., 118, 28P-29P.
[Tait 1972] Tait, G.H. Coproporphyrinogenase activities in extracts of Rhodopseudomonas spheroids and Chromatium strain D (1972), Biochem. J., 128, 1159-1169.
[Mori 1972] Mori, M.; Sano, S. Studies on the formation of protoporphyrin IX by anaerobic bacteria (1972), Biochim. Biophys. Acta, 264, 252-262.
[Miyake 1968] Miyake, S.; Sugimura, T. Coproporphyrinogenase in a respiration-deficient mutant of yeast lacking all cytochromes and accumulating coproporphyrin (1968), J. Bacteriol., 96, 1997-2003.
[Battle 1965] Battle, A.M.del C.; Benson, A.; Rimington, C. Purification and properties of coproporphyrinogenase (1965), Biochem. J., 97, 731-740.
[Macieira 2003] Macieira, S.; Martins, B.M.; Huber, R. Oxygen-dependent coproporphyrinogen-III oxidase from Escherichia coli: one-step purification and biochemical characterisation (2003), FEMS Microbiol. Lett., 226, 31-37.
[Breckau 2003] Breckau, D.; Mahlitz, E.; Sauerwald, A.; Layer, G.; Jahn, D. Oxygen-dependent coproporphyrinogen III oxidase (HemF) from Escherichia coli is stimulated by manganese (2003), J. Biol. Chem., 278, 46625-46631.
[Phillips 2004] Phillips, J.D.; Whitby, F.G.; Warby, C.A.; Labbe, P.; Yang, C.; Pflugrath, J.W.; Ferrara, J.D.; Robinson, H.; Kushner, J.P.; Hill, C.P. Crystal structure of the oxygen-dependant coproporphyrinogen oxidase (Hem13p) of Saccharomyces cerevisiae (2004), J. Biol. Chem., 279, 38960-38968.
[Wiman 2002] Wiman, A.; Floderus, Y.; Harper, P. Two novel mutations and coexistence of the 991C>T and the 1339C>T mutation on a single allele in the coproporphyrinogen oxidase gene in Swedish patients with hereditary coproporphyria (2002), J. Hum. Genet., 47, 407-412.
[Santana 2002] Santana, M.A.; Tan, F.C.; Smith, A.G. Molecular characterization of coproporphyrinogen oxidase from Glycine max and Arabidopsis thaliana (2002), Plant Physiol. Biochem., 40, 289-298.
[Stephenson 2005] Stephenson, J.R.; Thomas, N.E.; Friesen, J.A.; Jones, M.A. Use of crosslinking to assess subunit interaction of recombinant human coproporphyrinogen oxidase (2005), Am. J. Biochem. Biotechnol., 1, 103-106.
[Cooper 2005a] Cooper, C.L.; Stob, C.M.; Jones, M.A.; Lash, T.D. Metabolism of pentacarboxylate porphyrinogens by highly purified human coproporphyrinogen oxidase: further evidence for the existence of an abnormal pathway for heme biosynthesis (2005), Bioorg. Med. Chem., 13, 6244-6251.
[Sinha 2006] Sinha, A.K.; Anand, S.; Ortel, B.J.; Chang, Y.; Mai, Z.; Hasan, T.; Maytin, E.V. Methotrexate used in combination with aminolaevulinic acid for photodynamic killing of prostate cancer cells (2006), Br. J. Cancer, 95, 485-495.
[Akagi 2006] Akagi, R.; Inoue, R.; Muranaka, S.; Tahara, T.; Taketani, S.; Anderson, K.E.; Phillips, J.D.; Sassa, S. Dual gene defects involving delta-aminolaevulinate dehydratase and coproporphyrinogen oxidase in a porphyria patient (2006), Br. J. Haematol., 132, 237-243.
[Qian 2005] Qian, F.; Zhen, F.; Ong, C.; Jin, S.W.; Meng Soo, H.; Stainier, D.Y.; Lin, S.; Peng, J.; Wen, Z. Microarray analysis of zebrafish cloche mutant using amplified cDNA and identification of potential downstream target genes (2005), Dev. Dyn., 233, 1163-1172.
[Hanaoka 2006] Hanaoka, R.; Katayama, S.; Dawid, I.B.; Kawahara, A. Characterization of the heme synthesis enzyme coproporphyrinogen oxidase (CPO) in zebrafish erythrogenesis (2006), Genes Cells, 11, 293-303.
[Schmitt 2005] Schmitt, C.; Gouya, L.; Malonova, E.; Lamoril, J.; Camadro, J.M.; Flamme, M.; Rose, C.; Lyoumi, S.; Da Silva, V.; Boileau, C.; Grandchamp, B.; Beaumont, C.; Deybach, J.C.; Puy, H. Mutations in human CPO gene predict clinical expression of either hepatic hereditary coproporphyria or erythropoietic harderoporphyria (2005), Hum. Mol. Genet., 14, 3089-3098.
[Zeilstra-Ryalls 2006] Zeilstra-Ryalls, J.H.; Schornberg, K.L. Analysis of hemF gene function and expression in Rhodobacter sphaeroides 2.4.1 (2006), J. Bacteriol., 188, 801-804.
[Cooper 2005b] Cooper, C.L.; Lash, T.D.; Jones, M.A. Kinetic evaluation of human cloned coproporphyrinogen oxidase using a ring isomer of the natural substrate (2005), Med. Sci. Monit., 11, BR420-BR425.
[Gitter 2006] Gitter, S.J.; Cooper, C.L.; Friesen, J.A.; Jones, M.A. Investigation of the catalytic and structural roles of conserved histidines of human coproporphyrinogen oxidase using site-directed mutagenesis (2006), Med. Sci. Monit., 13, BR1-BR10.
[Williams 2006] Williams, P.; Hardeman, K.; Fowler, J.; Rivin, C. Divergence of duplicated genes in maize: evolution of contrasting targeting information for enzymes in the porphyrin pathway (2006), Plant J., 45, 727-739.
[Stephenson 2007a] Stephenson, J.R.; Stacey, J.A.; Morgenthaler, J.B.; Friesen, J.A.; Lash, T.D.; Jones, M.A. Role of aspartate 400, arginine 262, and arginine 401 in the catalytic mechanism of human coproporphyrinogen oxidase (2007), Protein Sci., 16, 401-410.
[Aurizi 2009] Aurizi, C.; Lupia Palmieri, G.; Barbieri, L.; Macri, A.; Sorge, F.; Usai, G.; Biolcati, G. Four novel mutations of the coproporphyrinogen III oxidase gene (2009), Cell. Mol. Biol., 55, 15-18.
[Li 2009] Li, T.; Woods, J.S. Cloning, expression, and biochemical properties of CPOX4, a genetic variant of coproporphyrinogen oxidase that affects susceptibility to mercury toxicity in humans (2009), Toxicol. Sci., 109, 228-236.
[Nagaraj 2010] Nagaraj, V.A.; Prasad, D.; Arumugam, R.; Rangarajan, P.N.; Padmanaban, G. Characterization of coproporphyrinogen III oxidase in Plasmodium falciparum cytosol (2010), Parasitol. Int., 59, 121-127.
[Goto 2010] Goto, T.; Aoki, R.; Minamizaki, K.; Fujita, Y. Functional differentiation of two analogous coproporphyrinogen III oxidases for heme and chlorophyll biosynthesis pathways in the cyanobacterium Synechocystis sp. PCC 6803 (2010), Plant Cell Physiol., 51, 650-663.
[Silva 2011] Silva, P.J.; Ramos, M.J. Computational characterization of the substrate-binding mode in coproporphyrinogen III oxidase (2011), J. Phys. Chem. B, 115, 1903-1910.
[Guo 2013] Guo, C.Y.; Wu, G.H.; Xing, J.; Li, W.Q.; Tang, D.Z.; Cui, B.M. A mutation in a coproporphyrinogen III oxidase gene confers growth inhibition, enhanced powdery mildew resistance and powdery mildew-induced cell death in Arabidopsis (2013), Plant Cell Rep., 32, 687-702.
[Labbe 1997] Labbe, P. Purification and properties of coproporphyrinogen III oxidase from yeast (1997), Methods Enzymol., 281, 367-378.
[Franken 2013] Franken, A.C.; Werner, E.R.; Haas, H.; Lokman, B.C.; van den Hondel, C.A.; Ram, A.F.; de Weert, S.; Punt, P.J. The role of coproporphyrinogen III oxidase and ferrochelatase genes in heme biosynthesis and regulation in Aspergillus niger (2013), Appl. Microbiol. Biotechnol., 97, 9773-9785 .
[Kim 2013] Kim, D.H.; Hino, R.; Adachi, Y.; Kobori, A.; Taketani, S. The enzyme engineering of mutant homodimer and heterodimer of coproporphyinogen oxidase contributes to new insight into hereditary coproporphyria and harderoporphyria (2013), J. Biochem., 154, 551-559 .
[Anand 2017] Anand, S.; Rollakanti, K.R.; Brankov, N.; Brash, D.E.; Hasan, T.; Maytin, E.V. Fluorouracil enhances photodynamic therapy of squamous cell carcinoma via a p53-independent mechanism that increases protoporphyrin IX levels and tumor cell death (2017), Mol. Cancer Ther., 16, 1092-1101 .
[Stephenson 2007b] Stephenson, J.R.; Stacey, J.A.; Morgenthaler, J.B.; Friesen, J.A.; Lash, T.D.; Jones, M.A. Role of aspartate 400, arginine 262, and arginine 401 in the catalytic mechanism of human coproporphyrinogen oxidase (2007), Protein Sci., 16, 401-410 .
[Lambie 2018] Lambie, D.; Florkowski, C.; Sies, C.; Raizis, A.; Siu, W.K.; Towns, C. A case of hereditary coproporphyria with posterior reversible encephalopathy and novel coproporphyrinogen oxidase gene mutation c.863T>G (p.Leu288Trp) (2018), Ann. Clin. Biochem., 55, 616-619 .
[Loskove 2019] Loskove, Y.; Yasuda, M.; Chen, B.; Nazarenko, I.; Cody, N.; Desnick, R.J. Acute hepatic porphyrias Identification of 46 hydroxymethylbilane synthase, 11 coproporphyrinogen oxidase, and 20 protoporphyrinogen oxidase novel mutations (2019), Mol. Genet. Metab., 128, 352-357 .
[Moghe 2019] Moghe, A.; Ramanujam, V.M.S.; Phillips, J.D.; Desnick, R.J.; Anderson, K.E. Harderoporphyria Case of lifelong photosensitivity associated with compound heterozygous coproporphyrinogen oxidase (CPOX) mutations (2019), Mol. Genet. Metab. Rep., 19, 100457 .